Organism: Methanosarcina acetivorans (strain ATCC 35395 / DSM 2834 / JCM 12185 / C2A)

Member: Thiamine thiazole synthase, gene thi4 (MA_2851), UniProt Q8TM19, EC 2.4.2.59
  hydrogen sulfide + glycine + NAD(+) = ADP-5-ethyl-4-methylthiazole-2-carboxylate + nicotinamide + 3 H2O + H(+) [RHEA:55704]
  Cofactors: Fe(2+)
  Evidence for the pathway: by sequence model
Member: Phosphomethylpyrimidine synthase 1, gene thiC1 (MA_1790), UniProt Q8TPW4, EC 4.1.99.17
  5-amino-1-(5-phospho-beta-D-ribosyl)imidazole + S-adenosyl-L-methionine = 4-amino-2-methyl-5-(phosphooxymethyl)pyrimidine + CO + 5'-deoxyadenosine + formate + L-methionine + 3 H(+) [RHEA:24840]
  Cofactors: [4Fe-4S] cluster
  Function: Catalyzes the synthesis of the hydroxymethylpyrimidine phosphate (HMP-P) moiety of thiamine from aminoimidazole ribotide (AIR) in a radical S-adenosyl-L-methionine (SAM)-dependent reaction.
  Evidence for the pathway: by sequence model
Member: Phosphomethylpyrimidine synthase 2, gene thiC2 (MA_4329), UniProt Q8TI28, EC 4.1.99.17
  5-amino-1-(5-phospho-beta-D-ribosyl)imidazole + S-adenosyl-L-methionine = 4-amino-2-methyl-5-(phosphooxymethyl)pyrimidine + CO + 5'-deoxyadenosine + formate + L-methionine + 3 H(+) [RHEA:24840]
  Cofactors: [4Fe-4S] cluster
  Evidence for the pathway: by sequence model
Member: Probable tRNA sulfurtransferase, gene thiI (MA_1466), UniProt Q8TQS4, EC 2.8.1.4
  [ThiI sulfur-carrier protein]-S-sulfanyl-L-cysteine + a uridine in tRNA + 2 reduced [2Fe-2S]-[ferredoxin] + ATP + H(+) = [ThiI sulfur-carrier protein]-L-cysteine + a 4-thiouridine in tRNA + 2 oxidized [2Fe-2S]-[ferredoxin] + AMP + diphosphate [RHEA:24176]
  [ThiS sulfur-carrier protein]-C-terminal Gly-Gly-AMP + S-sulfanyl-L-cysteinyl-[cysteine desulfurase] + AH2 = [ThiS sulfur-carrier protein]-C-terminal-Gly-aminoethanethioate + L-cysteinyl-[cysteine desulfurase] + A + AMP + 2 H(+) [RHEA:43340]
  Location: Cytoplasm
  Function: Catalyzes the ATP-dependent transfer of a sulfur to tRNA to produce 4-thiouridine in position 8 of tRNAs, which functions as a near-UV photosensor. Also catalyzes the transfer of sulfur to the sulfur carrier protein ThiS, forming ThiS-thiocarboxylate. This is a step in the synthesis of thiazole, in the thiamine biosynthesis pathway. The sulfur is donated as persulfide by IscS.
  Evidence for the pathway: by sequence model

Sub-pathway: 4-methyl-5-(2-phosphoethyl)-thiazole from 5-(2-hydroxyethyl)-4-methylthiazole
Step 1 of 1: Hydroxyethylthiazole kinase, gene thiM (MA_2723), UniProt Q8TMD5, EC 2.7.1.50
  5-(2-hydroxyethyl)-4-methylthiazole + ATP = 4-methyl-5-(2-phosphooxyethyl)-thiazole + ADP + H(+) [RHEA:24212]
  Cofactors: Mg(2+)
  Function: Catalyzes the phosphorylation of the hydroxyl group of 4-methyl-5-beta-hydroxyethylthiazole (THZ).
  Evidence for the pathway: by sequence model

Sub-pathway: thiamine phosphate from 4-amino-2-methyl-5-diphosphomethylpyrimidine and 4-methyl-5-(2-phosphoethyl)-thiazole
Step 1 of 1: Thiamine-phosphate synthase, gene thiE (MA_2722), UniProt Q8TMD6, EC 2.5.1.3
  2-[(2R,5Z)-2-carboxy-4-methylthiazol-5(2H)-ylidene]ethyl phosphate + 4-amino-2-methyl-5-(diphosphooxymethyl)pyrimidine + 2 H(+) = thiamine phosphate + CO2 + diphosphate [RHEA:47844]
  2-(2-carboxy-4-methylthiazol-5-yl)ethyl phosphate + 4-amino-2-methyl-5-(diphosphooxymethyl)pyrimidine + 2 H(+) = thiamine phosphate + CO2 + diphosphate [RHEA:47848]
  4-methyl-5-(2-phosphooxyethyl)-thiazole + 4-amino-2-methyl-5-(diphosphooxymethyl)pyrimidine + H(+) = thiamine phosphate + diphosphate [RHEA:22328]
  Cofactors: Mg(2+)
  Evidence for the pathway: by sequence model

Pathway: thiamine diphosphate biosynthesis (cofactor biosynthesis) in Methanosarcina acetivorans (strain ATCC 35395 / DSM 2834 / JCM 12185 / C2A).
